Prnp: innate immunity interactions
Curated in InnateDB. Organism: Mus musculus.

- Adam23 physically associates with Prnp (PRPc) (physical association). coimmunoprecipitation, brain, PMID 19477226